Curated chemical-gene interactions, Comparative Toxicogenomics Database
Organism: Homo sapiens

Effects on cell and tissue processes:
- [perfluorooctanoic acid affects heterocycle metabolic process] which results in increased abundance of the compound, in Neurons, Cell Line, Tumor (PMID 34029635)

Compound: tetrazepam (MeSH C005245)
